# DLX3 (distal-less homeobox 3)

Organism: Homo sapiens
Source: OmniPath curated transcription factor targets

Targets, with the resources that list them (1):
- CGA (glycoprotein hormones, alpha polypeptide): CollecTRI, DoRothEA, TRRUST; PMID 22446105
